Organism: Homo sapiens
Category: Drug Action

Compounds and other labels in the diagram
Moxonidine

Pathway: Moxonidine Drug Metabolism Action Pathway (PW146048)